MNXR153865: Efflux of 2-hydroxy-atorvastatin-acyl-glucuronide into bile

Reaction: H(+) (MNXM1) [side 1] + ADP (MNXM40333) [side 1] + 2-hydroxy-atorvastatin-acyl-glucuronide (MNXM744412) [side 2] + phosphate (MNXM9) [side 1] = ATP (MNXM3) [side 1] + 2-hydroxy-atorvastatin-acyl-glucuronide (MNXM744412) [side 1] + H2O (WATER) [side 1]
Mass and charge balanced. Transport between compartments.

The same reaction in each source database:
- BiGG 2HATVACIDGLUCteb (Efflux of 2-hydroxy-atorvastatin-acyl-glucuronide into bile): ADP C10H12N5O10P2 [cytosol] + H+ [cytosol] + Phosphate [cytosol] + 2-hydroxy-atorvastatin-acyl-glucuronide [extracellular] = ATP C10H12N5O13P3 [cytosol] + H2O H2O [cytosol] + 2-hydroxy-atorvastatin-acyl-glucuronide [cytosol]
- VMH 2HATVACIDGLUCteb: Water [cytosol] + ATP [cytosol] + 2-hydroxy-atorvastatin-acyl-glucuronide [cytosol] => h [cytosol] + ADP [cytosol] + hydrogenphosphate [cytosol] + 2-hydroxy-atorvastatin-acyl-glucuronide [extracellular]
